Stat3 and C/EBPB synergize to induce miR-21 and miR-181b expression during sepsis
Stat3 and C/EBPβ synergize to induce miR-21 and miR-181b expression during sepsis. Clara McClure, et al. Immunol Cell Biol. 2017 Jan;95(1):42-55. PMC5209283, F7

Under normal conditions (i.e., steady-state myelopoiesis), Rb protein is de-phosphorylated via cyclin-dependent kinase (cdk) inhibitor p21-dependent feedback mechanism and thus cannot interact with the C/EBPα protein, allowing it to bind and inactivate the miR-21 and miR-181b promoters. During sepsis, Rb is phosphorylated by a cyclin D1-cdk4 protein complex and interacts with and displaces the C/EBPα protein, thus allowing the Stat3 and C/EBPβ proteins to bind and activate the miR-21 and miR-181b promoters. This differential regulatory pathway requires an IL-6-mediated signal.

Candidate Homo sapiens genes, from OCR of the figure and alias matching: STAT3, CCND1, CDK4
